Automatic matches of the figure's words to Homo sapiens gene names (unchecked): GNA11, SAMD9L, BRAF, MITF

Caption: The signaling components of the RAS/MAPK pathway found to harbor activating mutations in various types of nevi and melanoma. Most commonly known are the BRAF mutations in acquired nevi, superficial spreading melanomas (SSM), and nodular melanomas (NM); HRAS mutations in Spitz nevi and Spitzoid lesions, NRAS mutations in congenital nevi, KIT alterations in acral and mucosal melanoma, and GNAQ and GNA11 mutations in ocular melanoma and blue nevi. Mutated GNAQ and GNA11 can alternatively activate MAPK. An approximate prevalence of each mutation is also listed for each type of lesion. Activation of this pathway triggers a cascade of events that eventually upregulates several transcription factors, including MITF, which plays a critical role in melanocyte survival and melanocytic neoplasia.
Paper: Spitz nevi and other Spitzoid lesions: Part I. Background and Diagnoses. Su Luo, et al. J Am Acad Dermatol. ;65(6):1073-1084. PMC3217183, Figure 5
Pathway figure: Signaling components of the RAS/MAPK pathway found to harbor activating mutations in various types of nevi and melanoma
